GMP biosynthesis in Cronobacter sakazakii (strain ATCC BAA-894) (Enterobacter sakazakii)

Class: Purine metabolism

Sub-pathway: GMP from XMP (L-Gln route)
Step 1 of 1: GMP synthase [glutamine-hydrolyzing], gene guaA (ESA_00755), UniProt A7MGU1, EC 6.3.5.2
  XMP + L-glutamine + ATP + H2O = GMP + L-glutamate + AMP + diphosphate + 2 H(+) [RHEA:11680]
  Evidence for the pathway: by sequence model
